MNXR119560: DNA ligase (ATP, ADP or GTP)

Reaction: GMP (MNXM1101285) + diphosphate (MNXM11) + a deoxyribonucleic acid (MNXM162317) = GTP (MNXM1103553) + a 5'-phospho-[DNA] (MNXM14929) + a [DNA]-3'-hydroxyl (MNXM728568)
Mass and charge balanced.
Compounds:
- GMP (MNXM1101285; chebi:58115), C10H12N5O8P, charge -2, SMILES NC1=NC2=C(N=CN2[C@@H]2O[C@H](COP(=O)([O-])[O-])[C@@H](O)[C@H]2O)C(=O)N1
- diphosphate (MNXM11; chebi:33019), HO7P2, charge -3, SMILES [H]OP(=O)([O-])OP(=O)([O-])[O-]
- a deoxyribonucleic acid (MNXM162317; metacycM:DNA-N), C10H14O14P3*4, charge -3, SMILES [*]OP(=O)([O-])OC[C@H]1O[C@@H]([*])C[C@@H]1OP(=O)([O-])OC[C@H]1O[C@@H]([*])C[C@@H]1OP(=O)([O-])O[*]
- GTP (MNXM1103553; chebi:37565), C10H12N5O14P3, charge -4, SMILES NC1=NC2=C(N=CN2[C@@H]2O[C@H](COP(=O)([O-])OP(=O)([O-])OP(=O)([O-])[O-])[C@@H](O)[C@H]2O)C(=O)N1
- a 5'-phospho-[DNA] (MNXM14929; metacycM:5-Phospho-DNA), C5H7O9P2*2, charge -3, SMILES [*]OP(=O)([O-])O[C@H]1C[C@H]([*])O[C@@H]1COP(=O)([O-])[O-]
- a [DNA]-3'-hydroxyl (MNXM728568; metacycM:3-Hydroxy-Terminated-DNAs), C5H8O6P*2, charge -1, SMILES [*]OP(=O)([O-])OC[C@H]1O[C@@H]([*])C[C@@H]1O
EC numbers: 6.5.1.7 (DNA ligase (ATP, ADP or GTP))

The same reaction in each source database:
- MetaCyc RXN-15713: a [DNA]-3'-hydroxyl + a 5'-phospho-[DNA] + GTP => a deoxyribonucleic acid + GMP + diphosphate
